iYO844: Nucleotides and nucleic acids
Organism: Bacillus subtilis subsp. subtilis str. 168
123 reactions and 68 genes.

reaction | equation | compartment | EC | gene rule | PMID
Adenylate kinase | AMP + ATP <=> 2 ADP | cytosol | 2.7.4.3 | adk [BSU01370] | -
Adenylate kinase (Inorganic triphosphate) | AMP + Inorganic triphosphate <=> ADP + Diphosphate | cytosol | 2.7.4.3 | adk [BSU01370] | -
S-adenosylhomocysteine nucleosidase | S-Adenosyl-L-homocysteine + H2O => Adenine + S-Ribosyl-L-homocysteine | cytosol | 3.2.2.9 | mtnN [BSU27270] | -
Adenine deaminase | Adenine + H2O + H+ => Hypoxanthine + Ammonium | cytosol | 3.5.4.2 | adeC [BSU14520] | -
Hypoxanthine phosphoribosyltransferase (Hypoxanthine) | Hypoxanthine + 5-Phospho-alpha-D-ribose 1-diphosphate <=> IMP + Diphosphate | cytosol | 2.4.2.8 | hprT [BSU00680] | -
Adenylosuccinate synthase | L-Aspartate + GTP + IMP => N6-(1,2-Dicarboxyethyl)-AMP + GDP + 2 H+ + Phosphate | cytosol | 6.3.4.4 | purA [BSU40420] | -
Adenylsuccinate lyase | N6-(1,2-Dicarboxyethyl)-AMP <=> AMP + Fumarate | cytosol | 4.3.2.2 | purB [BSU06440] | -
Adenylosuccinate lyase | (S)-2-[5-Amino-1-(5-phospho-D-ribosyl)imidazole-4-carboxamido]succinate <=> 5-Amino-1-(5-Phospho-D-ribosyl)imidazole-4-carboxamide + Fumarate | cytosol | 4.3.2.2 | purB [BSU06440] | -
Phosphoribosylaminoimidazolecarboxamide formyltransferase | 10-Formyltetrahydrofolate + 5-Amino-1-(5-Phospho-D-ribosyl)imidazole-4-carboxamide <=> 5-Formamido-1-(5-phospho-D-ribosyl)imidazole-4-carboxamide + 5,6,7,8-Tetrahydrofolate | cytosol | 2.1.2.3 | purH [BSU06520] | -
IMP cyclohydrolase | 5-Formamido-1-(5-phospho-D-ribosyl)imidazole-4-carboxamide => H2O + IMP | cytosol | 2.1.2.3, 3.5.4.10 | purH [BSU06520] | -
IMP dehydrogenase | H2O + IMP + Nicotinamide adenine dinucleotide => H+ + Nicotinamide adenine dinucleotide - reduced + Xanthosine 5'-phosphate | cytosol | 1.1.1.205 | guaB [BSU00090] | -
GMP synthase | ATP + L-Glutamine + H2O + Xanthosine 5'-phosphate => AMP + L-Glutamate + GMP + 2 H+ + Diphosphate | cytosol | 6.3.5.2 | guaA [BSU06360] | -
Guanylate kinase (GMP:ATP) | ATP + GMP <=> ADP + GDP | cytosol | 2.7.4.8 | gmk [BSU15680] | -
Guanylate kinase  GMPdATP | DATP + GMP <=> DADP + GDP | cytosol | 2.7.4.8 | gmk [BSU15680] | -
Deoxyadenylate kinase | ATP + DAMP <=> ADP + DADP | cytosol | 2.7.4.11, 2.7.4.13, 2.7.4.3 | adk [BSU01370] | -
Nucleoside-diphosphate kinase (ATP:dADP) | ATP + DADP <=> ADP + DATP | cytosol | 2.7.4.6 | ndk [BSU22730] | -
NAD kinase  dATP | DATP + Nicotinamide adenine dinucleotide => DADP + H+ + Nicotinamide adenine dinucleotide phosphate | cytosol | 2.7.1.23 | ppnKA [BSU11610] | -
GMP reductase | GMP + 2 H+ + Nicotinamide adenine dinucleotide phosphate - reduced => IMP + Nicotinamide adenine dinucleotide phosphate + Ammonium | cytosol | 1.7.1.7 | guaC [BSU32130] | -
Guanine phosphoribosyltransferase | Guanine + 5-Phospho-alpha-D-ribose 1-diphosphate <=> GMP + Diphosphate | cytosol | 2.4.2.8, 2.4.2.7, 2.4.2.22 | hprT [BSU00680] | -
5'-nucleotidase (GMP) | GMP + H2O => Guanosine + Phosphate | cytosol | 3.1.3.5 | yfkN [BSU07840] | -
3  nucleotidase  guanosine 3  phosphate | Guanosine 3 phosphate + H2O <=> Guanosine + Phosphate | cytosol | 3.1.3.6 | yfkN [BSU07840] | -
Purine-nucleoside phosphorylase (Guanosine) | Guanosine + Phosphate <=> Guanine + Alpha-D-Ribose 1-phosphate | cytosol | 2.4.2.15, 2.4.2.1 | pupG [BSU23490] or deoD [BSU19630] | -
Guanine deaminase | Guanine + H2O + H+ => Ammonium + Xanthine | cytosol | 3.5.4.3 | guaN [BSU13170] | -
Xanthine phosphoribosyltransferase | 5-Phospho-alpha-D-ribose 1-diphosphate + Xanthine => Diphosphate + Xanthosine 5'-phosphate | cytosol | 2.4.2.8, 2.4.2.22 | xpt [BSU22070] | -
5'-nucleotidase (XMP) | H2O + Xanthosine 5'-phosphate => Phosphate + Xanthosine | cytosol | 3.1.3.5 | yfkN [BSU07840] | -
Purine-nucleoside phosphorylase (Xanthosine) | Phosphate + Xanthosine <=> Alpha-D-Ribose 1-phosphate + Xanthine | cytosol | 2.4.2.1, 2.4.2.- | pupG [BSU23490] or deoD [BSU19630] | -
Pyrimidine-nucleoside phosphorylase (cytosine) | Cytosine + Alpha-D-Ribose 1-phosphate <=> Cytidine + Phosphate | cytosol | 2.4.2.2 | pdp [BSU39400] | -
Cytidine deaminase | Cytidine + H2O + H+ => Ammonium + Uridine | cytosol | 3.5.4.5 | cdd [BSU25300] | -
Pyrimidine-nucleoside phosphorylase (uracil) | Phosphate + Uridine <=> Alpha-D-Ribose 1-phosphate + Uracil | cytosol | 2.4.2.3, 2.4.2.2 | pdp [BSU39400] | -
Purine nucleoside phosphorylase | Phosphate + N Ribosylnicotinamide <=> H+ + Nicotinamide + Alpha-D-Ribose 1-phosphate | cytosol | 2.4.2.1 | pupG [BSU23490] or deoD [BSU19630] | -
Phosphopentomutase | Alpha-D-Ribose 1-phosphate <=> Alpha-D-Ribose 5-phosphate | cytosol | 5.4.2.7, 5.4.2.2 | deoB [BSU23500] | -
Phosphoribosylpyrophosphate synthetase | ATP + Alpha-D-Ribose 5-phosphate <=> AMP + H+ + 5-Phospho-alpha-D-ribose 1-diphosphate | cytosol | 2.7.6.1 | prs [BSU00510] | -
Adenine phosphoribosyltransferase | Adenine + 5-Phospho-alpha-D-ribose 1-diphosphate => AMP + Diphosphate | cytosol | 2.4.2.8, 2.4.2.7 | apt [BSU27610] | -
Glutamine phosphoribosyldiphosphate amidotransferase | L-Glutamine + H2O + 5-Phospho-alpha-D-ribose 1-diphosphate => L-Glutamate + Diphosphate + 5-Phospho-beta-D-ribosylamine | cytosol | 2.4.2.14 | purF [BSU06490] | -
Phosphoribosylglycinamide synthase | ATP + Glycine + 5-Phospho-beta-D-ribosylamine => ADP + N1-(5-Phospho-D-ribosyl)glycinamide + H+ + Phosphate | cytosol | 6.3.4.13 | purD [BSU06530] | -
Phosphoribosylglycinamide formyltransferase | 10-Formyltetrahydrofolate + N1-(5-Phospho-D-ribosyl)glycinamide => N2-Formyl-N1-(5-phospho-D-ribosyl)glycinamide + H+ + 5,6,7,8-Tetrahydrofolate | cytosol | 2.1.2.2 | purN [BSU06510] | -
Phosphoribosylformylglycinamidine synthase | ATP + N2-Formyl-N1-(5-phospho-D-ribosyl)glycinamide + L-Glutamine + H2O => ADP + 2-(Formamido)-N1-(5-phospho-D-ribosyl)acetamidine + L-Glutamate + 2 H+ + Phosphate | cytosol | 6.3.5.3 | purL [BSU06480] and purQ [BSU06470] and purS [BSU06460] | -
Phosphoribosylaminoimidazole synthetase | ATP + 2-(Formamido)-N1-(5-phospho-D-ribosyl)acetamidine => ADP + 5-amino-1-(5-phospho-D-ribosyl)imidazole + H+ + Phosphate | cytosol | 6.3.3.1 | purM [BSU06500] | -
Phosphoribosylaminoimidazole carboxylase  ATP dependent | 5-amino-1-(5-phospho-D-ribosyl)imidazole + ATP + CO2 + H2O => 5-amino-1-(5-phospho-D-ribosyl)imidazole-4-carboxylate + ADP + 2 H+ + Phosphate | cytosol | - | purE [BSU06420] and purK [BSU06430] | -
Phosphoribosylaminoimidazolesuccinocarboxamide synthase | 5-amino-1-(5-phospho-D-ribosyl)imidazole-4-carboxylate + L-Aspartate + ATP <=> (S)-2-[5-Amino-1-(5-phospho-D-ribosyl)imidazole-4-carboxamido]succinate + ADP + H+ + Phosphate | cytosol | 6.3.2.6 | purC [BSU06450] | -
GAR transformylase-T | ATP + Formate + N1-(5-Phospho-D-ribosyl)glycinamide => ADP + N2-Formyl-N1-(5-phospho-D-ribosyl)glycinamide + H+ + Phosphate | cytosol | 2.1.2.- | purT [BSU02230] | -
Orotate phosphoribosyltransferase | Orotidine 5'-phosphate + Diphosphate <=> Orotate + 5-Phospho-alpha-D-ribose 1-diphosphate | cytosol | 2.4.2.10 | pyrE [BSU15560] | -
Dihydoorotic acid dehydrogenase  irreversible | (S)-Dihydroorotate + O2 <=> Hydrogen peroxide + Orotate | cytosol | 1.3.99.11 | pyrK [BSU15530] and pyrD [BSU15540] | -
Uracil phosphoribosyltransferase | 5-Phospho-alpha-D-ribose 1-diphosphate + Uracil => Diphosphate + UMP | cytosol | 2.4.2.9 | upp [BSU36890] | -
5'-nucleotidase (UMP) | H2O + UMP => Phosphate + Uridine | cytosol | 3.1.3.5 | yfkN [BSU07840] | -
3  nucleotidase  3  UMP | 3 UMP + H2O <=> Phosphate + Uridine | cytosol | 3.1.3.6 | yfkN [BSU07840] | -
Uridine kinase (ITP:Uridine) | ITP + Uridine => H+ + IDP + UMP | cytosol | 2.7.1.48 | udk [BSU27330] | -
Nucleoside diphosphate kinase  ATPIDP | ATP + IDP <=> ADP + ITP | cytosol | 2.7.4.6 | ndk [BSU22730] | -
ITP:cytidine 5'-phosphotransferase | Cytidine + ITP => CMP + H+ + IDP | cytosol | 2.7.1.48 | udk [BSU27330] | -
UMP kinase | ATP + UMP => ADP + UDP | cytosol | 2.7.4.4, 2.7.4.22, 2.7.4.14 | cmk [BSU22890] or pyrH [BSU16510] | -
Uridine kinase  ATPUridine | ATP + Uridine => ADP + H+ + UMP | cytosol | 2.7.1.48, 2.7.1.213 | udk [BSU27330] | -
Uridine kinase (GTP:Uridine) | GTP + Uridine => GDP + H+ + UMP | cytosol | 2.7.1.48 | udk [BSU27330] | -
Purine-nucleoside phosphorylase (Inosine) | Inosine + Phosphate <=> Hypoxanthine + Alpha-D-Ribose 1-phosphate | cytosol | 2.4.2.15, 2.4.2.1 | pupG [BSU23490] or deoD [BSU19630] | -
Purine-nucleoside phosphorylase (Deoxyinosine) | Deoxyinosine + Phosphate <=> 2-Deoxy-D-ribose 1-phosphate + Hypoxanthine | cytosol | 2.4.2.1, 2.4.2.4 | deoD [BSU19630] or pupG [BSU23490] | -
Deoxyuridine phosphorylase | Deoxyuridine + Phosphate <=> 2-Deoxy-D-ribose 1-phosphate + Uracil | cytosol | 2.4.2.3, 2.4.2.1, 2.4.2.4, 2.4.2.2 | pdp [BSU39400] | -
Phosphopentomutase 2 (deoxyribose) | 2-Deoxy-D-ribose 1-phosphate <=> 2-Deoxy-D-ribose 5-phosphate | cytosol | 5.4.2.7 | deoB [BSU23500] | -
Deoxyribose-phosphate aldolase | 2-Deoxy-D-ribose 5-phosphate <=> Acetaldehyde + Glyceraldehyde 3-phosphate | cytosol | 4.1.2.4 | deoC [BSU39420] | -
Thymidine phosphorylase | Phosphate + Thymidine <=> 2-Deoxy-D-ribose 1-phosphate + Thymine | cytosol | 2.4.2.4, 2.4.2.2 | pdp [BSU39400] | -
Purine-nucleoside phosphorylase (Deoxyadenosine) | Deoxyadenosine + Phosphate <=> 2-Deoxy-D-ribose 1-phosphate + Adenine | cytosol | 2.4.2.1 | deoD [BSU19630] or pupG [BSU23490] | -
Purine-nucleoside phosphorylase (Deoxyguanosine) | Deoxyguanosine + Phosphate <=> 2-Deoxy-D-ribose 1-phosphate + Guanine | cytosol | 2.4.2.1, 2.4.2.4 | deoD [BSU19630] or pupG [BSU23490] | -
Purine-nucleoside phosphorylase (Adenosine) | Adenosine + Phosphate <=> Adenine + Alpha-D-Ribose 1-phosphate | cytosol | 2.4.2.1 | pupG [BSU23490] or deoD [BSU19630] | -
Purine nucleoside phosphorylase  nebularine | H+ + Nebularine + Phosphate <=> Purine + Alpha-D-Ribose 1-phosphate | cytosol | 2.4.2.1 | pupG [BSU23490] or deoD [BSU19630] | -
5-Methylcytosine aminohydrolase | 5-Methylcytosine + H2O + H+ <=> Ammonium + Thymine | cytosol | 3.5.4.1 | tadA [BSU00180] | -
Hypoxanthine dehydrogenase | H2O + Hypoxanthine + Nicotinamide adenine dinucleotide => H+ + Nicotinamide adenine dinucleotide - reduced + Xanthine | cytosol | 1.17.1.4 | pucC [BSU32490] or pucE [BSU32470] or pucA [BSU32510] or pucD [BSU32480] or pucB [BSU32500] | -
Xanthine dehydrogenase | H2O + Nicotinamide adenine dinucleotide + Xanthine => H+ + Nicotinamide adenine dinucleotide - reduced + Urate | cytosol | 1.17.1.4 | pucB [BSU32500] or pucE [BSU32470] or pucC [BSU32490] or pucA [BSU32510] or pucD [BSU32480] | -
Uricase | 2 H2O + O2 + Urate => Allantoin + CO2 + Hydrogen peroxide | cytosol | 1.7.3.3 | pucL [BSU32450] or pucM [BSU32460] | -
Allantoinase | Allantoin + H2O => Allantoate + H+ | cytosol | 3.5.2.5 | pucH [BSU32410] | -
Allantoate amidinohydrolase  reversible | Allantoate + H2O <=> (-)-Ureidoglycolate + Urea | cytosol | 3.5.3.4 | - | -
ATP:cytidine 5'-phosphotransferase | ATP + Cytidine => ADP + CMP + H+ | cytosol | 2.7.1.48, 2.7.1.213 | udk [BSU27330] | -
Cytidine kinase (GTP) | Cytidine + GTP => CMP + GDP + H+ | cytosol | 2.7.1.48, 2.7.1.213 | udk [BSU27330] | -
3  nucleotidase  3  cMP | 3 CMP + H2O <=> Cytidine + Phosphate | cytosol | 3.1.3.6 | yfkN [BSU07840] | -
Aspartate carbamoyltransferase | L-Aspartate + Carbamoyl phosphate => N-Carbamoyl-L-aspartate + H+ + Phosphate | cytosol | 2.1.3.2 | pyrB [BSU15490] | -
Dihydroorotase | (S)-Dihydroorotate + H2O <=> N-Carbamoyl-L-aspartate + H+ | cytosol | 3.5.2.3 | pyrC [BSU15500] | -
Cytidylate kinase (CMP) | ATP + CMP <=> ADP + CDP | cytosol | 2.7.4.25, 2.7.4.14 | cmk [BSU22890] | -
Nucleoside-diphosphate kinase (ATP:CDP) | ATP + CDP <=> ADP + CTP | cytosol | 2.7.4.6 | ndk [BSU22730] | -
Ribonucleoside-diphosphate reductase (CDP) | CDP + Reduced thioredoxin => DCDP + H2O + Oxidized thioredoxin | cytosol | 1.17.4.1 | nrdE [BSU17380] and nrdF [BSU17390] and nrdI [BSU17370] | -
Cytidylate kinase (dCMP) | ATP + DCMP <=> ADP + DCDP | cytosol | 2.7.4.13, 2.7.4.14, 2.7.4.25 | cmk [BSU22890] | -
Nucleoside-diphosphate kinase (ATP:dCDP) | ATP + DCDP <=> ADP + DCTP | cytosol | 2.7.4.6 | ndk [BSU22730] | -
NAD kinase  dCTP | DCTP + Nicotinamide adenine dinucleotide => DCDP + H+ + Nicotinamide adenine dinucleotide phosphate | cytosol | 2.7.1.23 | ppnKA [BSU11610] | -
CMP deaminase | CMP + H2O + H+ => Ammonium + UMP | cytosol | 3.5.4.12 | comEB [BSU25580] | -
Deoxyinosine kinase | ATP + Deoxyinosine => ADP + DIMP | cytosol | - | dgk [BSU00150] | -
GTP diphosphokinase | ATP + GTP => AMP + Guanosine 3'-diphosphate 5'-triphosphate + H+ | cytosol | 2.7.6.5 | rsh [BSU27600] | -
NAD kinase | ATP + Nicotinamide adenine dinucleotide => ADP + H+ + Nicotinamide adenine dinucleotide phosphate | cytosol | 2.7.1.23 | ppnKA [BSU11610] | -
NAD kinase  GTP | GTP + Nicotinamide adenine dinucleotide => GDP + H+ + Nicotinamide adenine dinucleotide phosphate | cytosol | 2.7.1.23 | ppnKA [BSU11610] | -
Nucleoside-diphosphate kinase (ATP:GDP) | ATP + GDP <=> ADP + GTP | cytosol | 2.7.4.6 | ndk [BSU22730] | -
Nucleoside-diphosphate kinase (ATP:UDP) | ATP + UDP <=> ADP + UTP | cytosol | 2.7.4.6 | ndk [BSU22730] | -
CTP synthase  NH3 | ATP + Ammonium + UTP => ADP + CTP + 2 H+ + Phosphate | cytosol | 6.3.4.2 | pyrG [BSU37150] | -
CTP synthase (glutamine) | ATP + L-Glutamine + H2O + UTP => ADP + CTP + L-Glutamate + 2 H+ + Phosphate | cytosol | 6.3.4.2 | pyrG [BSU37150] | -
Ribonucleoside-diphosphate reductase (UDP) | Reduced thioredoxin + UDP => DUDP + H2O + Oxidized thioredoxin | cytosol | 1.17.4.1 | nrdE [BSU17380] and nrdF [BSU17390] and nrdI [BSU17370] | -
Nucleoside-diphosphate kinase (ATP:dUDP) | ATP + DUDP <=> ADP + DUTP | cytosol | 2.7.4.6 | ndk [BSU22730] | -
DUTP diphosphatase | DUTP + H2O => DUMP + H+ + Diphosphate | cytosol | 3.6.1.-, 3.6.1.23, 3.6.1.9 | dutA [BSU17660] or dutB [BSU20020] | -
Thymidylate synthase | DUMP + 5,10-Methylenetetrahydrofolate => 7,8-Dihydrofolate + DTMP | cytosol | 2.1.1.45 | thyA [BSU17680] or thyB [BSU21820] | -
DTMP kinase | ATP + DTMP <=> ADP + DTDP | cytosol | 2.7.4.13, 2.7.4.12, 2.7.4.9 | tmk [BSU00280] | -
Nucleoside-diphosphate kinase (ATP:dTDP) | ATP + DTDP <=> ADP + DTTP | cytosol | 2.7.4.6 | ndk [BSU22730] | -
NAD kinase  dTTP | DTTP + Nicotinamide adenine dinucleotide => DTDP + H+ + Nicotinamide adenine dinucleotide phosphate | cytosol | 2.7.1.23 | ppnKA [BSU11610] | -
5'-nucleotidase (dTMP) | DTMP + H2O => Phosphate + Thymidine | cytosol | 3.1.3.35, 3.1.3.89, 3.1.3.5 | yfkN [BSU07840] | -
Thymidine kinase (ATP:thymidine) | ATP + Thymidine => ADP + DTMP + H+ | cytosol | 2.7.1.145, 2.7.1.21 | tdk [BSU37060] | -
5'-nucleotidase (dUMP) | DUMP + H2O => Deoxyuridine + Phosphate | cytosol | 3.1.3.5, 3.1.3.89 | yfkN [BSU07840] | -
Deoxyuridine kinase (ATP:Deoxyuridine) | ATP + Deoxyuridine => ADP + DUMP + H+ | cytosol | 2.7.1.145, 2.7.1.21 | tdk [BSU37060] | -
Uridylate kinase (dUMP) | ATP + DUMP <=> ADP + DUDP | cytosol | 2.7.4.13, 2.7.4.4, 2.7.4.9 | tmk [BSU00280] | -
Uridylate kinase (dUMP) | ATP + DUMP => ADP + DUDP | cytosol | 2.7.4.13, 2.7.4.4, 2.7.4.9 | cmk [BSU22890] or pyrH [BSU16510] | -
Orotidine-5'-phosphate decarboxylase | H+ + Orotidine 5'-phosphate => CO2 + UMP | cytosol | 4.1.1.23 | pyrF [BSU15550] | -
2  3  cyclic nucleotide 2  phosphodiesterase  2  3  cyclc AMP | 2',3'-Cyclic AMP + H2O <=> 3 AMP + H+ | cytosol | 3.1.4.16 | yfkN [BSU07840] | -
3  nucleotidase  3  AMP | 3 AMP + H2O <=> Adenosine + Phosphate | cytosol | 3.1.3.6 | yfkN [BSU07840] | -
Adenosine kinase | Adenosine + ATP => ADP + AMP + H+ | cytosol | 2.7.1.74, 2.7.1.20 | dck [BSU00140] | -
2  3  cyclic nucleotide 2  phosphodiesterase  2  3  cyclic UMP | 2',3'-Cyclic UMP + H2O <=> 3 UMP + H+ | cytosol | 3.1.4.16 | yfkN [BSU07840] | -
2  3  cyclic nucleotide 2  phosphodiesterase  2  3  cyclic CMP | 2',3'-Cyclic CMP + H2O <=> 3 CMP + H+ | cytosol | 3.1.4.16 | yfkN [BSU07840] | -
2  3  cyclic nucleotide 2  phosphodiesterase  2  3   cyclic GMP | 2',3'-Cyclic GMP + H2O <=> Guanosine 3 phosphate + H+ | cytosol | 3.1.4.16 | yfkN [BSU07840] | -
5'-nucleotidase (CMP) | CMP + H2O => Cytidine + Phosphate | cytosol | 3.1.3.5, 3.1.3.91 | yfkN [BSU07840] | -
5'-nucleotidase (AMP) | AMP + H2O => Adenosine + Phosphate | cytosol | 3.1.3.5 | yfkN [BSU07840] | -
Ribonucleoside-diphosphate reductase (ADP) | ADP + Reduced thioredoxin => DADP + H2O + Oxidized thioredoxin | cytosol | 1.17.4.1 | nrdE [BSU17380] and nrdF [BSU17390] and nrdI [BSU17370] | -
Ribonucleoside-diphosphate reductase (GDP) | GDP + Reduced thioredoxin => DGDP + H2O + Oxidized thioredoxin | cytosol | 1.17.4.1 | nrdE [BSU17380] and nrdF [BSU17390] and nrdI [BSU17370] | -
Deoxyguanylate kinase (dGMP:ATP) | ATP + DGMP <=> ADP + DGDP | cytosol | 2.7.4.13, 2.7.4.12, 2.7.4.8 | gmk [BSU15680] | -
Nucleoside-diphosphate kinase (ATP:dGDP) | ATP + DGDP <=> ADP + DGTP | cytosol | 2.7.4.6 | ndk [BSU22730] | -
NAD kinase  dGTP | DGTP + Nicotinamide adenine dinucleotide => DGDP + H+ + Nicotinamide adenine dinucleotide phosphate | cytosol | 2.7.1.23 | ppnKA [BSU11610] | -
Deoxycytidine kinase | ATP + Deoxycytidine => ADP + DCMP + H+ | cytosol | 2.7.1.74, 2.7.1.145, 2.7.1.213 | dck [BSU00140] | -
DCMP deaminase | DCMP + H2O + H+ => DUMP + Ammonium | cytosol | 3.5.4.12 | comEB [BSU25580] | -
5'-nucleotidase (dCMP) | DCMP + H2O => Deoxycytidine + Phosphate | cytosol | 3.1.3.5, 3.1.3.89 | yfkN [BSU07840] | -
Deoxycytidine deaminase | Deoxycytidine + H2O + H+ => Deoxyuridine + Ammonium | cytosol | 3.5.4.5 | cdd [BSU25300] | -
Deoxyguanosine kinase | ATP + Deoxyguanosine => ADP + DGMP + H+ | cytosol | 2.7.1.74, 2.7.1.145, 2.7.1.113 | dgk [BSU00150] | -
5'-nucleotidase (dGMP) | DGMP + H2O => Deoxyguanosine + Phosphate | cytosol | 3.1.3.5, 3.1.3.89 | yfkN [BSU07840] | -
5'-nucleotidase (dAMP) | DAMP + H2O => Deoxyadenosine + Phosphate | cytosol | 3.1.3.5, 3.1.3.89 | yfkN [BSU07840] | -
Deoxyadenosine kinase | ATP + Deoxyadenosine => ADP + DAMP + H+ | cytosol | 2.7.1.74, 2.7.1.145, 2.7.1.76 | dck [BSU00140] | -